Minar2 mouse PMID:35727972
GO-CAM causal activity model. Organism: Mus musculus.

Activities:
1. activity of Minar2 [mutant phenotype: PMID 35727972]
   is causally upstream of or within sensory perception of sound [mutant phenotype: PMID 35727972]
2. activity of Minar2 [direct assay: PMID 35727972]
   occurs in: inner ear [PMID 35727972]
3. activity of Minar2 [direct assay: PMID 35727972]
   occurs in: cochlear inner hair cell [PMID 35727972]
4. activity of Minar2 [direct assay: PMID 35727972]
   occurs in: cochlear ganglion [PMID 35727972]
5. activity of Minar2 [direct assay: PMID 35727972]
   occurs in: spiral limbus [PMID 35727972]
6. activity of Minar2 [direct assay: PMID 35727972]
   occurs in: stria vascularis [PMID 35727972]
7. activity of Minar2 [mutant phenotype: PMID 35727972]
   is causally upstream of or within inner ear receptor cell stereocilium organization [mutant phenotype: PMID 35727972]
8. activity of Minar2 [mutant phenotype: PMID 35727972]
   is causally upstream of or within inner ear auditory receptor cell differentiation [mutant phenotype: PMID 35727972]
Other statements:
- Minar2
- molecular_function
- sensory perception of sound

Gene products: Minar2